decanaldehyde
Homo sapiens, Comparative Toxicogenomics Database, MeSH C021170

Interactions in context:
- AKR1B1 protein affects the reduction of decanaldehyde (PMID 11306073)
- AKR1B1 protein results in increased reduction of decanaldehyde (PMID 9890881)
- ALDH2 protein results in increased metabolism of decanaldehyde (PMID 11744614)
- GNAL protein results in increased susceptibility to decanaldehyde (PMID 15598656)
- [GNAL protein results in increased susceptibility to decanaldehyde] which results in increased activity of OR1A1B protein (PMID 15598656)

Effects on cell and tissue processes:
- decanaldehyde affects regulation of respiratory gaseous exchange, in Lung (PMID 25108490)
